3,6,4'-Trihydroxyflavone
KEGG compound C15222
Also called: 3,6-Dihydroxy-2-(4-hydroxyphenyl)-4H-1-benzopyran-4-one

Properties:
  Formula: C15H10O5
  Exact mass: 270.0528
  Mol weight: 270.2369

Classification:
  Lipids > PK  Polyketides > PK12 Flavonoids > PK1211 Flavones and Flavonols

Cross-references:
  PubChem: 17396219
  ChEBI: 79733
  NIKKAJI: J1.351.762B
